Pathway figure: Regulatory pathway controlling Spo0A activation in C
Paper: Sporulation and Germination in Clostridial Pathogens. Aimee Shen, et al. Microbiol Spectr. ;7(6):10.1128/microbiolspec.GPP3-0017-2018. PMC6927485, F3

Caption: Early sporulation factors experimentally determined to function as positive regulators of Spo0A are highlighted in green, while those that inhibit Spo0A are highlighted in red (, , , , , , , , ). Hexagons indicate histidine kinase/phosphatases; rounded rectangles demarcate transcription factors; and circles highlight sigma factors. Red lines indicate negative regulation, and black lines indicate positive regulation. SinR and SinR’, C. difficile orthologs for regulatory proteins characterized in B. subtilis (grey), were recently shown to promote sporulation (). Solid lines indicate defined regulatory interactions, and dashed lines suggest proposed, and potentially indirect, regulatory effects. Branched-chain amino acids (BCAAs) are a CodY cofactor (), and their precursors are likely imported primarily through the Opp and App oligopeptide transporters (, ). CcpA-independent carbon-specific regulation is not shown (). The reciprocal transcriptional regulation of early sporulation factors by Spo0A has also been omitted for simplicity ().
